Causal activity model. Organism: Danio rerio.

1. activity of slc38a9 [PMID 35457018]
   is causally upstream of or within amino acid metabolic process [PMID 35457018]
2. activity of slc38a9 [PMID 35457018]
   is causally upstream of or within regulation of glycolytic process [PMID 35457018]
3. activity of slc38a9 [PMID 35457018]
   is causally upstream of or within regulation of gluconeogenesis [PMID 35457018]
4. activity of slc38a9 [PMID 35457018]
   is causally upstream of or within regulation of cellular response to hypoxia [PMID 35457018]

Gene products: slc38a9

Model: Amino acid metabolic process enabled by slc38a9 Drer